A KEGG ortholog group

The ortholog described above: tubulin---tyrosine ligase
KEGG ortholog K06047
Symbol: TTL
EC: 6.3.2.25

Genes in model organisms
* Homo sapiens (human): TTL
* Saccharomyces cerevisiae (budding yeast): PBY1
* Rattus norvegicus (rat): Ttl
* Schizosaccharomyces pombe (fission yeast): pby1
